Caption: The fabrication process and anti-tumor mechanism related to APTP nanobraker. a Schematic illustration of amphiphilic PEG-polyphenol-assisted assembly of APTP NPs. b Mechanism illustration of APTP NPs against melanoma-intrinsic tumor aggression. aPD-L1-adsorbed on the nanobraker actively target melanoma cells and blocking melanoma-PD-L1 receptor. Then, the loaded mTOR inhibitor TAK228 was released to intercede the melanoma cell-intrinsic PD-1/PD-L1 interaction via dampening protumorigenic mTOR pathway. The inhibition of mTOR signaling was beneficial to downregulate protumorigenic cMYC and proangiogenic HIF-1α. Additionally, radiosensitizing high-Z metal Pt cooperating with TAK228 ameliorates radiotherapy to accelerate cell death. Besides, aPD-L1-adsorbed on the nanobraker blocked the lymphocyte-PD-1:melanoma-PD-L1 interaction to facilitate the effective infiltration of cytotoxic T lymphocytes.
Paper: A platinum@polymer-catechol nanobraker enables radio-immunotherapy for crippling melanoma tumorigenesis, angiogenesis, and radioresistance. Wenxi Li, et al. Bioact Mater. 2023 Apr;22:34-46. PMC9513621, F1
Pathway figure: Platinum@polymer-catechol nanobraker enables radio-immunotherapy for crippling melanoma tumorigenesis, angiogenesis, and radioresistance
